Reaction catalysed:
- Hydrolysis of pullulan to isopanose (6-alpha-maltosylglucose)

Swiss-Prot proteins (1 in 1 organisms):
- Aspergillus niger: ipuA (O00105)

This is EC 3.2.1.57, isopullulanase.
Class: Hydrolases (EC 3.-.-.-) > Glycosylases (EC 3.2.-.-) > Glycosidases, i.e. enzymes hydrolyzing O- and S-glycosyl compounds (EC 3.2.1.-)
Comments:
- The enzyme has practically no action on starch.
- Panose (4-alpha-isomaltosylglucose) is hydrolyzed to isomaltose and glucose. cf. EC 3.2.1.41 and EC 3.2.1.135.
